MNXR102564: Phosphatidylglycerol phosphate phosphatase (C16:0, C19:0)

Reaction: Phosphatidylglycerol (hexadecanoyl, methylstearoyl) + phosphate = Phosphatidylglycerophosphate (hexadecanoyl, tuberculostearoyl, C16:0, C19:0) + H2O
Not balanced or not checked.

The same reaction in each source database:
- BiGG PGPP160190 (Phosphatidylglycerol phosphate phosphatase (C16:0, C19:0)): Phosphate + Phosphatidylglycerol (hexadecanoyl, methylstearoyl) = H2O H2O + Phosphatidylglycerophosphate (hexadecanoyl, tuberculostearoyl, C16:0, C19:0)
- ModelSEED rxn10676 (phosphatidylglycerol phosphate phosphatase (C16:0, C19:0); PGPP160190): H2O + Phosphatidylglycerophosphate (hexadecanoyl, tuberculostearoyl, C16:0, C19:0) = Phosphate + H+ + Phosphatidylglycerol (hexadecanoyl, methylstearoyl)
